Automatic matches of the figure's words to Homo sapiens gene names (unchecked): IGFBP3, IGFBP1, IGF2, IGFBP5, IGF1, IGF1R, IRS4, IRS1, IRS2, MTOR

Caption: Selected IGF-axis genes that encode core components of IGF-axis upstream the PI3K/AKT/mTOR and RAS/MAPK/ERK pathway. The ligands IGF1 and IGF2 bind to the receptor IGF1R at the cellular level. The bioavailability of IGFs is decreased by IGFBP1 and IGFBP3, but increased by IGFBP5. IGF2 is inhibited by negative feedback of IGF2R, which blocks the signal transduction. IGF1R regulate the downstream PI3K/AKT/mTOR and RAS/MAPK/ERK pathways via activation of IRS proteins.
Paper: Insulin-like Growth Factor Axis Gene Polymorphisms and Clinical Outcome in Pancreatic Cancer. Xiaoqun Dong, et al. Gastroenterology. ;139(2):464-473.e3. PMC2910789, Fig. 1
Pathway figure: Selected IGF-axis genes that encode core components of IGF-axis upstream the PI3K/AKT/mTOR and RAS/MAPK/ERK pathway
